Pathway: GMP biosynthesis
Organism: Bacillus anthracis (strain CDC 684 / NRRL 3495)

Class: Purine metabolism

Sub-pathway: GMP from XMP (L-Gln route)
Step 1 of 1: GMP synthase [glutamine-hydrolyzing], gene guaA (BAMEG_0314), UniProt C3L508, EC 6.3.5.2
  XMP + L-glutamine + ATP + H2O = GMP + L-glutamate + AMP + diphosphate + 2 H(+) [RHEA:11680]
  Evidence for the pathway: by sequence model
